# TESPA1
Organism: Homo sapiens
Identifier: A2RU30
Protein name: Protein TESPA1

Regulation collected from pathway and interaction resources:
1. FOXP3 (Forkhead box protein P3) regulates transcription of TESPA1 [HTRIdb; PMID 20554955]

Intercellular roles and location: intracellular